Automatic matches of the figure's words to Homo sapiens gene names (unchecked): HGF, TG, CP, SOCS1, MTOR, BAD, BAX, BCL2, IL10, MMP9, SRC, TRAF2, STAT3, PTEN, EGFR

Caption: Overall survival mechanism used by the Apicomplexan parasites in different host cells. Toxoplasma and Cryptosporidium bind to the surface receptor of host cells through the ligands such as EGF, TNF-α, and parasitic surface proteins such as circumsporozoite protein (CSP). After invasion into the host cells such as enterocytes, macrophages, hepatocytes, etc., the parasite modify the host signaling pathway such as TRADD, NF-kB, PKB/AKT resulting in production and upregulation of anti-apoptotic proteins such as Bcl-2, Bcl-xl, and anti-inflammatory cytokines such as IL-10 thereby stopping cytochrome-c (Cyt-c), TNF-alpha-related-apoptosis-inducing ligand (TRAIL) and BAD, BAX production, and ensuring its survival in the host. Plasmodium parasite mainly modifies host PKB/AKT signaling pathway causing upregulation of anti-apoptotic protein and downregulation of pro-apoptotic proteins such as BAD/BAX. Theileria schizont proliferates uncontrollably within the host macrophages and lymphocytes. Right after invasion, it upregulates anti-apoptotic proteins such as c-FLIP, IAPs, Bcl-2, Bcl-XL, and proto-oncogenic proteins such as C-myc, antiapoptotic genes such as C-FLIP, Bcl-2, and matrix metallo-protein (MMP9) by majorly targeting host signaling pathways such as NF-κB, JNK/AKT, JAK/STAT, phosphoinositide 3-kinase (PI3-K)/MAPK, and TGF-β2. The regulation of these host signaling pathways causes continuous survival and proliferations of the parasite infected cells which are also common in some cases.
Paper: Potential Sabotage of Host Cell Physiology by Apicomplexan Parasites for Their Survival Benefits. Shalini Chakraborty, et al. Front Immunol. 2017;8:1261. PMC5645534, Figure 2
Pathway figure: Overall survival mechanism used by the Apicomplexan parasites in different host cells
